One subsystem of OptFlux repository model iRsp1095, a genome-scale metabolic model of an organism that the file does not name: 15 reactions.

reaction | equation | compartment | EC | gene rule | PMID
UDP-N-acetylenolpyruvoylglucosamine reductase | UDP-N-acetylmuramate + NAD ⇌ UDP-N-acetyl-3-(1-carboxyvinyl)-D-glucosamine + H + NADH | cytosol | - | - | -
UDP-N-acetylglucosamine 1-carboxyvinyltransferase | UDP-N-acetyl-D-glucosamine + Phosphoenolpyruvate ⇌ UDP-N-acetyl-3-(1-carboxyvinyl)-D-glucosamine + Orthophosphate | cytosol | - | - | -
UDP-N-acetylmuramate--L-alanine ligase | UDP-N-acetylmuramate + ATP + L-Alanine ⇌ H + Orthophosphate + UDP-N-acetylmuramoyl-L-alanine + ADP | cytosol | - | - | -
UDP-N-acetylmuramoyl-L-alanyl-D-glutamate synthetase | ATP + D-Glutamate + UDP-N-acetylmuramoyl-L-alanine ⇌ UDP-N-acetylmuramoyl-L-alanyl-D-glutamate + H + Orthophosphate + ADP | cytosol | - | - | -
RXN0586 | UDP-N-acetylmuramoyl-L-alanyl-D-glutamate + L-Lysine + ATP ⇌ UDP-N-acetylmuramoyl-L-alanyl-gamma-D-glutamyl-L-lysine + H + Orthophosphate + ADP | cytosol | - | - | -
UDP-N-acetylmuramoyl-tripeptide--D-alanyl-D-alanine ligase | D-Alanyl-D-alanine + UDP-N-acetylmuramoyl-L-alanyl-gamma-D-glutamyl-L-lysine + ATP ⇌ H + Orthophosphate + UDPMurAc(oyl-L-Ala-D-gamma-Glu-L-Lys-D-Ala-D-Ala) + ADP | cytosol | - | - | -
phospho-N-acetylmuramoyl-pentapeptide-transferase | UDPMurAc(oyl-L-Ala-D-gamma-Glu-L-Lys-D-Ala-D-Ala) + di-trans,poly-cis-Undecaprenylphosphate ⇌ UMP + MurAc(oyl-L-Ala-D-gamma-Glu-L-Lys-D-Ala-D-Ala)-diphospho- | cytosol | - | - | -
RXN0585 | UDP-N-acetyl-D-glucosamine + 2 H + MurAc(oyl-L-Ala-D-gamma-Glu-L-Lys-D-Ala-D-Ala)-diphospho- ⇌ UDP + Undecaprenyl-diphospho-N-acetylmuramoyl-(N-acetylglucosamine)-L-alanyl-gamma-D-glutamyl-L-lysyl-D-alanyl-D-alanine | cytosol | - | - | -
UDP-N-acetylmuramoylalanyl-D-glutamate--2,6-diaminopimelate ligase | UDP-N-acetylmuramoyl-L-alanyl-D-glutamate + meso-2,6-Diaminoheptanedioate + ATP ⇌ H + Orthophosphate + UDP-N-acetylmuramoyl-L-alanyl-D-gamma-glutamyl-meso-2,6- + ADP | cytosol | - | - | -
UDP-N-acetylmuramoyl-tripeptide--D-alanyl-D-alanine ligase | D-Alanyl-D-alanine + 3 H + ATP + UDP-N-acetylmuramoyl-L-alanyl-D-gamma-glutamyl-meso-2,6- ⇌ Orthophosphate + UDP-N-acetylmuramoyl-L-alanyl-D-glutamyl-6-carboxy-L-lysyl-D-alanyl-D-alanine + ADP | cytosol | - | - | -
phospho-N-acetylmuramoyl-pentapeptide-transferase | UDP-N-acetylmuramoyl-L-alanyl-D-glutamyl-6-carboxy-L-lysyl-D-alanyl-D-alanine + di-trans,poly-cis-Undecaprenylphosphate → 4 H + Undecaprenyl-diphospho-N-acetylmuramoyl-L-alanyl-D-glutamyl-meso- + UMP | cytosol | - | - | -
undecaprenyldiphospho-muramoylpentapeptide beta-N-acetylglucosaminyltransferase | UDP-N-acetyl-D-glucosamine + Undecaprenyl-diphospho-N-acetylmuramoyl-L-alanyl-D-glutamyl-meso- ⇌ UDP + H + Undecaprenyl-diphospho-N-acetylmuramoyl-(N-acetylglucosamine)-L-alanyl-Dglutamyl-meso-2,6-diaminopimeloyl-D-alanyl-D-alanine | cytosol | - | - | -
peptidoglycan glycosyltransferase | Undecaprenyl-diphospho-N-acetylmuramoyl-(N-acetylglucosamine)-L-alanyl-Dglutamyl-meso-2,6-diaminopimeloyl-D-alanyl-D-alanine → [GlcNAc-(1->4)-Mur2Ac(oyl-L-Ala-g-D-Glu-A2pm-D-Ala-D-Ala)]n- + di-trans,poly-cis-Undecaprenyldiphosphate | cytosol | - | - | -
undecaprenyl pyrophosphate phosphatase | H2O + di-trans,poly-cis-Undecaprenyldiphosphate → H + Orthophosphate + di-trans,poly-cis-Undecaprenylphosphate | cytosol | - | - | -
D-alanine--D-alanine ligase | ATP + 2 D-Alanine ⇌ D-Alanyl-D-alanine + H + Orthophosphate + ADP | cytosol | - | - | -

Subsystem: Peptidoglycan biosynthesis